Regulated entity: RS1
Type: protein
Organism: Homo sapiens
Identifier: O15537
Protein name: Retinoschisin

Curated causal relations that act on it:
CRX (Cone-rod homeobox protein) increases the expression of RS1 by transcriptional regulation (indirect).
  Evidence (PMID 18927113; Homo sapiens): Our in vitro and in vivo results indicate that two CRE sites in the minimal RS1 promoter region control retinal RS1 expression and establish CRX as a key factor driving this expression.